Osmotic growth protein 1 (OSM1, YJR051W, UniProt P21375)

Organism: Saccharomyces cerevisiae S288C
EC: 1.3.1.6
Location: Cytoplasm (Probable)
General function: Involved in electron carrier activity
Specific function: Could be a fumarate reductase

Metabolites
Flavin Mononucleotide; Ammonia; Fumaric acid; Oxalacetic acid; FAD; Succinic acid; FADH2; FMNH2; Hydrogen peroxide; water; L-Aspartic acid; oxygen

Gene Ontology
Function: succinate dehydrogenase activity; catalytic activity; oxidoreductase activity; electron carrier activity; oxidoreductase activity, acting on the CH-CH group of donors
Process: metabolic process; oxidation reduction

References
PMID 2158927, PMID 7975898, PMID 8641269, PMID 1333793, PMID 14562106, PMID 18407956